Mtcp1 (MGI:MGI:102699)
GO-CAM causal activity model. Organism: Mus musculus.

Other statements:
- Mtcp1 (located in mitochondrion (part of brain)) [PMID 14651853]
- Mtcp1 (located in mitochondrion (part of liver)) [PMID 14651853]
- Mtcp1 (located in mitochondrion (part of metanephros)) [PMID 14651853]
- Mtcp1 (located in mitochondrion) [PMID 18614015]